Pathway figure: Proposed oxygen-sensing mechanisms in the hepatic lobule and their potential contribution to the zonated vulnerability of the pericentral region
Paper: Hypoxia in MASLD: a spatial determinant of the pathogenesis. Isabel Fuster-Martínez, et al. Trends Mol Med. 2026 Jan 15;NA(NA). PMC7618922, F3
Automatic matches of the figure's words to Homo sapiens gene names (unchecked): HIF1A, PNPO, ADO, KDM6A, FAS

Caption: Zone 3 of the lobule represents the most hypoxic area, where hepatocytes preferentially perform lipogenesis rather than β-oxidation, the degree of lipid saturation is increased, and fibrotic lesions typically arise; all of which are key processes in MASLD pathogenesis. Further investigation of these oxygen-sensing pathways is required to clarify their location in the pericentral region and their role in the development of MASLD. Abbreviations: ADO, aminoethanethiol dioxygenase; FA, fatty acid; MASLD, metabolic dysfunction-associated steatotic liver disease; PNPO, pyridoxine 5′-phosphate oxidase. Figure created with BioRender
